Scalable preparation of furanosteroidal viridin, Beta-viridin and viridiol from Trichoderma virens
Scalable preparation of furanosteroidal viridin, β-viridin and viridiol from Trichoderma virens. Wen Zhang, et al. Sci Rep. 2025;15(NA). PMC11760887, F1

Structures and biosynthetic pathway of viridin and viridiol
